Pathway figure: Wnt1/Beta-catenin signaling regulation of midbrain dopaminergic (mDAergic) neuron survival/death according to our published findings [,,,,,,,,]
Paper: Wnt/β-Catenin Signaling Pathway Governs a Full Program for Dopaminergic Neuron Survival, Neurorescue and Regeneration in the MPTP Mouse Model of Parkinson’s Disease. Bianca Marchetti. Int J Mol Sci. 2018 Dec;19(12):3743. PMC6321180, F2
Possible Homo sapiens genes, matched automatically to the figure's text: APC, GSK3B, LEF1, LGR4, LGR5, LRP5, LRP6

Caption: Schematic illustration of Wnt1/β-catenin signaling regulation of midbrain dopaminergic (mDAergic) neuron survival/death according to our published findings [,,,,,,,,]. Major environmental factors including aging, inflammation, and 1-methyl-4-phenyl-1,2,3,6-tetrahydropyridine (MPTP) exposure may increase oxidative load and a panel of endogeneous Wnt antagonists (Dickkopf1 (Dkk1), Wnt inhibitory factor (WIF), frizzled-related proteins (sFRPs)) that, in synergy with genetic mutations and dysfunctional glia–neuron interactions, antagonize canonical Wnt/β-catenin signalling (“Wnt off”) in mDA neurons. Upregulation of active GSK-3β then leads to β-catenin degradation promoting DA neuron death. In the presence of canonical Wnt1-like agonists (such as R-spondin (Rspo) or Norrin), GSK-3β antagonists, or nitric oxide non-steroidal anti-inflammatory drug (NO-NSAID) treatments, activation of Wnt/β-catenin (“Wnt on”) contributes to maintaining the integrity of mDA neurons via blockade of GSK-3β-induced phosphorylation and proteasomal degradation of the neuronal pool of β-catenin. β-catenin then translocates into the nucleus and associates with a family of transcription factors regulating the expression of Wnt target genes involved in mDAergic neuron survival. Schematic drawing based on published results on Wnt signaling in PD [,,,,,,,,].
